MNXR176278: nitrous-oxide reductase

Reaction: 2 H(+) (MNXM1) + 2 Cytochromes-C-Reduced (MNXM537) + nitrous oxide (MNXM738430) = 2 an oxidized c-type cytochrome (MNXM230) + N2 (MNXM51036) + H2O (WATER)
Mass and charge balanced.
EC numbers: 1.7.2.4 (nitrous-oxide reductase)

The same reaction in each source database:
- ModelSEED rxn22446 (nitrous-oxide reductase; N2O reductase; RXN-12130.c; nitrogen:(acceptor) oxidoreductase (N2O-forming); nitrogen:cytochrome c oxidoreductase (N2O-forming); nitrous oxide reductase): H2O + N2 + 2 Cytochromes-C-Oxidized = 2 H+ + Nitrous oxide + 2 Cytochromes-C-Reduced
- ModelSEED rxn22447 (nitrous-oxide reductase; N2O reductase; RXN-12130.p; nitrogen:(acceptor) oxidoreductase (N2O-forming); nitrogen:cytochrome c oxidoreductase (N2O-forming); nitrous oxide reductase): H2O + N2 + 2 Cytochromes-C-Oxidized = 2 H+ + Nitrous oxide + 2 Cytochromes-C-Reduced
